Reaction: all-trans-decaprenyl diphosphate (MNXM1371339) [side 1] + H(+) (MNXM1) [side 2] + ADP (MNXM40333) [side 2] + phosphate (MNXM9) [side 2] = all-trans-decaprenyl diphosphate (MNXM1371339) [side 2] + ATP (MNXM3) [side 2] + H2O (WATER) [side 2]
Mass and charge balanced. Transport between compartments.
Compounds:
- all-trans-decaprenyl diphosphate (MNXM1371339; chebi:60721), C50H81O7P2, charge -3, SMILES CC(C)=CCC/C(C)=C/CC/C(C)=C/CC/C(C)=C/CC/C(C)=C/CC/C(C)=C/CC/C(C)=C/CC/C(C)=C/CC/C(C)=C/CC/C(C)=C/COP(=O)([O-])OP(=O)([O-])[O-]
- H(+) (MNXM1; mnx:PROTON), H, charge 1, SMILES [H+]
- ADP (MNXM40333; chebi:456216), C10H12N5O10P2, charge -3, SMILES NC1=NC=NC2=C1N=CN2[C@@H]1O[C@H](COP(=O)([O-])OP(=O)([O-])[O-])[C@@H](O)[C@H]1O
- phosphate (MNXM9; chebi:43474), HO4P, charge -2, SMILES [H]OP(=O)([O-])[O-]
- ATP (MNXM3; chebi:30616), C10H12N5O13P3, charge -4, SMILES NC1=NC=NC2=C1N=CN2[C@@H]1O[C@H](COP(=O)([O-])OP(=O)([O-])OP(=O)([O-])[O-])[C@@H](O)[C@H]1O
- H2O (WATER; mnx:WATER), H2O, charge 0, SMILES [H]O[H]

The same reaction in each source database:
- ModelSEED: H2O [inside] + ATP [inside] + all-trans-Decaprenyl diphosphate [inside] = ADP [inside] + Phosphate [inside] + H+ [inside] + all-trans-Decaprenyl diphosphate [outside]

Names: 3.6.3.1-RXN.ce.maizeexp.CPD-9610_CPD-9610
EC numbers: 3.6.3.1 (Transferred entry: 7.6.2.1)
Source identifiers: ModelSEED rxn37985
MetaNetX MNXR182513
